Pathway associations illustrating the conversion of methionine to one of the major anti-oxidants, glutathione
Temporal Metabolic Profiling of Plasma during Endotoxemia in Humans. Kubra Kamisoglu, et al. Shock. ;40(6):519-526. PMC3970546, F4

Pathway associations illustrating the conversion of methionine to one of the major anti-oxidants, glutathione. Metabolites captured in the clustering analysis are indicated with a the name of the cluster and a color bar representing up-(red) or down-regulation (green) at 6 and 24 h time points.
